Organism: Mus musculus

Ligands in cell-cell communication lists:
1. Rb1 (Retinoblastoma-associated protein): listed by Ding 2016

Receptor: Frk
Protein name: Tyrosine-protein kinase FRK